SLCO2A1 (Solute carrier organic anion transporter family member 2A1, Q92959), Homo sapiens

Lipid metabolism enzyme curated in SwissLipids (SLP:000001646). Curated reactions: 5.

- 1 Prostaglandin D2 (GO:0005622: intracellular) => 1 Prostaglandin D2 (GO:0005615: extracellular space) [RHEA:50977]
- 1 Prostaglandin E1 (GO:0005622: intracellular) => 1 Prostaglandin E1 (GO:0005615: extracellular space) [RHEA:50981]
- 1 Prostaglandin E2 (GO:0005622: intracellular) => 1 Prostaglandin E2 (GO:0005615: extracellular space) [RHEA:50985]
- 1 Prostaglandin F2 (GO:0005622: intracellular) => 1 Prostaglandin F2 (GO:0005615: extracellular space) [RHEA:50989]
- 1 thromboxane B2 (GO:0005622: intracellular) => 1 thromboxane B2 (GO:0005615: extracellular space) [RHEA:50993]